Relations of Homo sapiens PRSS38 in Comparative Toxicogenomics Database, through Pathway Commons

PRSS38 is affected by 4,4'-sulfonyldiphenol [PMID 31601247]; benzo[a]pyrene [PMID 27901495]; cadmium atom [PMID 24376830]; copper(II) sulfate [PMID 19549813]; diazinon [PMID 22964155]; silicon dioxide [PMID 23806026]; valproic acid [PMID 29154799].